Csnk1d: innate immunity interactions
Curated in InnateDB. Organism: Mus musculus.

Complex of 291 interactors (physical association; G3bp1 rna, Mug1 rna, Sepsecs rna, Kif24 rna, Rtn3 rna, Tmem210 rna, Bpifb5 rna, Bcas1 rna, Mamld1 rna, 4933411K16Rik rna, Mfge8 rna, Tead3 rna, Cope rna, P4htm rna, Dnttip1 rna, Rab11fip2 rna, Dnajc10 rna, Src rna, Fbxo28 rna, Fstl4 rna, Mrpl15 rna, Zc3h10 rna, Mob3b rna, Mt4 rna, Bdkrb1 rna, Hmox1 rna, 6030452D12Rik rna, Ubr3 rna, Ikbke rna, Ctnna1 rna, Dcaf7 rna, Kndc1 rna, Camk1g rna, Dcaf5 rna, Hira rna, Ranbp2 rna, Kpnb1 rna, Mink1 rna, BC025446 rna, 1700019G17Rik rna, Ddx17 rna, Taar9 rna, Pgf rna, Mapk8ip2 rna, Rps2 rna, Slc25a4 rna, Chid1 rna, Slc25a1 rna, Pycrl rna, Tmprss3 rna, Gm6460 rna, Draxin rna, Tnxb rna, Fus rna, Rangap1 rna, Stk17b rna, Gtpbp6 rna, Fgfr4 rna, Miox rna, 2310061C15Rik rna, Tnrc6c rna, Nlrc5 rna, Epn1 rna, Dlst rna, Neu1 rna, Asb13 rna, Rere rna, Luc7l2 rna, Srsf1 rna, Ccnc rna, Ebf4 rna, Chd4 rna, Mknk2 rna, Hadh rna, Scarf2 rna, 2310036O22Rik rna, Acsf2 rna, Cxcr4 rna, Ddi2 rna, Mtch2 rna, Zfp692 rna, Ifngr2 rna, March6 rna, Rundc3a rna, Snhg3 rna, Kpna2 rna, Sox15 rna, BC005537 rna, Hdac10 rna, Pcsk7 rna, Npm3 rna, Pfkl rna, Gabarap rna, Serpina10 rna, Ddx51 rna, Sdk2 rna, Csnk1g2 rna, Pi4ka rna, Rnf115 rna, Sumo3 rna, Gnpat rna, Masp2 rna, Tbrg4 rna, Vamp2 rna, Sdf2l1 rna, Alg9 rna, Cth rna, Parvg rna, Tssk5 rna, Sh3rf1 rna, Zranb2 rna, Sec24c rna, Recql5 rna, Psmd6 rna, Parl rna, Rsl24d1 rna, Rnf5 rna, Mdn1 rna, Rab4b rna, Rexo1 rna, Thumpd3 rna, Atp13a2 rna, Pou2af1 rna, Timm23 rna, Chd3 rna, Tmbim6 rna, Ifrd2 rna, Srsf5 rna, Gnas rna, Smg5 rna, Hnrnpab rna, Mal rna, Pex19 rna, Srpr rna, Rnf4 rna, Olfr1163 rna, Traf2 rna, Bap1 rna, Aspa rna, Shisa5 rna, Acaca rna, Ddx50 rna, Olfr684 rna, Rbx1 rna, Coq6 rna, Dtnb rna, Eif4g1 rna, Morc2a rna, Opn5 rna, Anapc2 rna, Lrrc33 rna, Rabggtb rna, Pdia6 rna, Tcf3 rna, Glt8d1 rna, Wdr61 rna, Inhbb rna, Adnp2 rna, Ilf3 rna, Ubp1 rna, Ranbp3 rna, R3hdm1 rna, Mcm7 rna, Xrn2 rna, Hiat1 rna, Mcm4 rna, Pa2g4 rna, P2rx4 rna, Dand5 rna, Slc29a1 rna, Elovl1 rna, Ccna2 rna, Rbm38 rna, Dtymk rna, Appbp2 rna, ORF61 rna, Mef2d rna, Mkrn1 rna, Tkt rna, Ddx49 rna, Dgkz rna, Amy1 rna, Nat10 rna, Ankzf1 rna, Cabin1 rna, Ptp4a2 rna, Lactb2 rna, Pml rna, Imp3 rna, Polr2d rna, Bst2 rna, Emd rna, 2010204K13Rik rna, D4Wsu53e rna, Lrrc71 rna, Rcl1 rna, Arhgap23 rna, Ahcy rna, Bhlhe40 rna, Cyb5r1 rna, Bag3 rna, Ivns1abp rna, Lphn1 rna, Ak2 rna, Spcs3 rna, Tug1 rna, Nedd8 rna, B4galt1 rna, Pitpnm2 rna, 2410001C21Rik rna, Actc1 rna, Rasal1 rna, Rnf123 rna, TDPOZ1 rna, 1300001I01Rik rna, Xrcc6bp1 rna, Rer1 rna, Cyb5b rna, Pcnp rna, Stmn1 rna, Nup62 rna, Gna11 rna, Ncapd2 rna, Dpp7 rna, Vipas39 rna, Arfgap1 rna, Cd72 rna, Mll2 rna, Klhdc2 rna, Mll3 rna, Rmnd1 rna, 2810008D09Rik rna, Wdr77 rna, Slc35c2 rna, Tlk2 rna, Pdcd6 rna, Irf3 rna, Rgl2 rna, Rrnad1 rna, Clk1 rna, BC005624 rna, Zcchc17 rna, Fermt3 rna, Dync1li1 rna, Ing4 rna, Ace rna, Mettl22 rna, Tef rna, Dnaja3 rna, Pafah1b3 rna, Pdcd11 rna, Atp2a1 rna, Sall1 rna, Ctsa rna, Atg4d rna, Rbm6 rna, Slc25a12 rna, Psmb7 rna, Dctn2 rna, Ino80 rna, Chtop rna, Fbxl3 rna, Bmi1 rna, Csnk1d rna, Arl1 rna, Clcn4-2 rna, Tuba3a rna, Oxct1 rna, Trim25 rna, Tbc1d23 rna, Pnp rna, Mbtd1 rna, Trim11 rna, Akt3 rna, Kif1c rna, Prpsap1 rna, Smap2 rna, Larp1 rna, Olfr456 rna, Supt4h1 rna, Spata2 rna, Uhrf1bp1l rna, Sae1 rna). rna immunoprecipitation, B cell, spleen, PMID 23553835